N,N-dimethyl-beta-alanine (cpd24615) in ModelSEED biochemistry

formula C5H11NO2, charge 0, mass 117.0; SMILES C[NH+](C)CCC(=O)[O-]; InChIKey JMOXSQYGVIXBBZ-UHFFFAOYSA-N

MetaCyc CPD-6142

Formed in:
- S-Adenosyl-L-methionine + N-methyl-beta-alanine <=> S-Adenosyl-homocysteine + H+ + N,N-dimethyl-beta-alanine (rxn24163, EC 2.1.1.-)
- S-Adenosyl-homocysteine + H+ + Trimethylalanine => S-Adenosyl-L-methionine + N,N-dimethyl-beta-alanine (rxn24164, EC 2.1.1.-)